# conserved hypothetical protein (PA1433)

Organism: Pseudomonas aeruginosa PAO1
Location: Cytoplasmic Membrane
General function: signal transduction
Specific function: signal transducer activity

## Gene Ontology
Component: integral component of membrane
Function: signal transducer activity
Process: signal transduction